Organism: Nematostella vectensis (Starlet sea anemone)

Member: Ubiquitin-conjugating enzyme E2 S, gene v1g237158, UniProt A7SE05, EC 2.3.2.23
  S-ubiquitinyl-[E1 ubiquitin-activating enzyme]-L-cysteine + [E2 ubiquitin-conjugating enzyme]-L-cysteine = [E1 ubiquitin-activating enzyme]-L-cysteine + S-ubiquitinyl-[E2 ubiquitin-conjugating enzyme]-L-cysteine.
  Evidence for the pathway: by sequence model

Pathway: protein ubiquitination (protein modification) in Nematostella vectensis (Starlet sea anemone).
